A glycan

## Properties
  Mass: 3537.2
  Composition: (Gal)4 (GlcNAc)6 (Man)3 (Neu5Ac)4

Name of this glycan: (Gal)4 (GlcNAc)6 (Man)3 (Neu5Ac)4
KEGG glycan G03719

## Cross-references
  CCSD
  GlyTouCan: G70494TJ
  JCGGDB: JCGG-STR010392
